# tumor necrosis factor
Organism: Homo sapiens
Source: OmniPath, functional category of intercellular communication
Parent category: secreted receptor

Members (1):
- 